Target: GSTO2
Organism: Homo sapiens
Identifier: Q9H4Y5
Protein name: Glutathione S-transferase omega-2

Regulation collected from pathway and interaction resources:
AR (Androgen receptor) regulates transcription of GSTO2 [HTRIdb; PMID 20610535]
STAT6 (Signal transducer and activator of transcription 6) regulates transcription of GSTO2 [PAZAR; PMID 21828071]
Binding partners, no direction known: GSTO2 [HINT, HuRI, IntAct; PMID 22522127, 25416956, 32296183]; HEBP1 [KEGG]; KLF2 [KEGG]; NFE2L2 [KEGG]; TFAP2A [HINT, HuRI, IntAct; PMID 25910212, 25416956, 31515488, 32296183]

Intercellular roles and location: intracellular